WP3965 (SBML model, repository egonw/lipidmaps-wp-curation)
Converted automatically from a diagram. The converter did not recognize some arrows, so a reaction below may stand for an inhibition or another kind of link.

Publication: PMID 27180971

Lipid metabolism is the break down or storage of fats for energy; these fats are obtained from consuming food and absorbing them or they are synthesized by an animal's liver. Lipid metabolism does exist in plants, though the processes differ in some ways when compared to animals. Lipogenesis is the process of synthesizing these fats. Lipid metabolism often begins with hydrolysis, which occurs when a chemical breaks down as a reaction to coming in contact with water. Since lipids (fats) are hydrophobic, hydrolysis in lipid metabolism occurs in the cytoplasm which ends up creating glycerol and fatty acids. Due to the hydrophobic nature of lipids they require special transport proteins known as lipoproteins, which are hydrophilic. Lipoproteins are categorized by their density levels. The varying densities between the types of lipoproteins are characteristic to what type of fats they transport. A number of these lipoproteins are synthesized in the liver, but not all of them originate from this organ. Description source: [https://en.wikipedia.org/wiki/Lipid_metabolism Wikipedia]
Proteins on this pathway have targeted assays available via the [https://assays.cancer.gov/available_assays?wp_id=WP3965 CPTAC Assay Portal]
[DataNode:-] Empty GraphId found. Replacing with: gen_dn_0 [DataNode:-] Empty GraphId found. Replacing with: gen_dn_1 [DataNode:-] Empty GraphId found. Replacing with: gen_dn_2 [DataNode:-] Empty GraphId found. Replacing with: gen_dn_3 [DataNode:-] Empty GraphId found. Replacing with: gen_dn_4 [DataNode:-] Empty GraphId found. Replacing with: gen_dn_5 [DataNode:-] Empty GraphId found. Replacing with: gen_dn_6 [DataNode:-] Empty GraphId found. Replacing with: gen_dn_7 [DataNode:-] Empty GraphId found. Replacing with: gen_dn_8 [DataNode:-] Empty GraphId found. Replacing with: gen_dn_9 [DataNode:-] Empty GraphId found. Replacing with: gen_dn_10 [DataNode:-] Empty GraphId found. Replacing with: gen_dn_11 [CONVERSION:id8d0bd92d] Curved connections are not supported. [CONVERSION:idbd0623b5] Curved connections are not supported. [STIMULATION:id511105d8] Invalid interaction type. [STIMULATION:ide0e116ab] Invalid interaction type. [STIMULATION:idf88ceb22] Invalid interaction type. [INHIBITION:id10342] Invalid interaction type. [STIMULATION:idc591a3fb] Invalid interaction type. [STIMULATION:id5d32d209] Invalid interaction type. [Complex:c76dc] Empty element is invalid

Compartments:           Mitochondria (size 1); Lipid Droplet

  (size 1); default (size 1)

Species
- PRKACB [default]: symbol species_0; initial 0; Ensembl ENSG00000142875
- AKT1 [default]: symbol species_1; initial 0; Ensembl ENSG00000142208
- PRKAR1A [default]: symbol species_2; initial 0; Ensembl ENSG00000108946
- BCFA [default]: symbol species_3; initial 0; CHEBI:35819. Branched-chain fatty acid
- PRKACG [default]: symbol species_4; initial 0; Ensembl ENSG00000165059
- Glycerolipid
metabolism [default]: symbol species_5; initial 0
- PRKAG2 [default]: symbol species_6; initial 0; Ensembl ENSG00000106617
- TAG [Lipid Droplet

 ]: symbol species_7; initial 0; CHEBI:17855. Triglyceride
- Acetyl-CoA(mit) [          Mitochondria]: symbol species_8; initial 0; CHEBI:15351
- PRKAR1B [default]: symbol species_9; initial 0; Ensembl ENSG00000188191
- Acetyl-CoA(cyt) [default]: symbol species_10; initial 0; CHEBI:15351
- LIPE [default]: symbol species_11; initial 0; Ensembl ENSG00000079435. HSL P:S964
- AKT [default]: symbol species_12; initial 0
- Acetate [default]: symbol species_13; initial 0; CHEBI:30089
- Malonyl-CoA [default]: symbol species_14; initial 0; CHEBI:15531
- Free fatty acids [default]: symbol species_15; initial 0; CHEBI:35366
- ACLY [default]: symbol species_16; initial 0; Ensembl ENSG00000131473. P:S455,P:S653,P:S1090
- PKA regulatory 
subunit type II
PKA catalytic 
subunit
PKA regulatory 
subunit type I [default]: symbol species_17; initial 0
- Pyruvate [          Mitochondria]: symbol species_18; initial 0; CHEBI:15361
- DAG [Lipid Droplet

 ]: symbol species_19; initial 0; CHEBI:18035. Diglyceride
- PRKAB2 [default]: symbol species_20; initial 0; Ensembl ENSG00000131791
- ACSS2 [default]: symbol species_21; initial 0; Ensembl ENSG00000131069. P:S30,P:S263,P:S267
- AKT3 [default]: symbol species_22; initial 0; Ensembl ENSG00000117020
- PRKAR2B [default]: symbol species_23; initial 0; Ensembl ENSG00000005249
- PRKAA2 [default]: symbol species_24; initial 0; Ensembl ENSG00000162409
- Fatty acid
elongation [default]: symbol species_25; initial 0
- Palimitate [default]: symbol species_26; initial 0; CHEBI:15756
- ABHD5 [default]: symbol species_27; initial 0; Ensembl ENSG00000011198. P:S81
- Citrate [default]: symbol species_28; initial 0; CHEBI:35804
- PRKAG3 [default]: symbol species_29; initial 0; Ensembl ENSG00000115592
- ACACA [default]: symbol species_30; initial 0; Ensembl ENSG00000278540. P:S23,P:S29,P:S79,P:S47,P:S49
- Palimitate-CoA [default]: symbol species_31; initial 0; CHEBI:15525
- FASN [default]: symbol species_32; initial 0; Ensembl ENSG00000169710
- Glycerophospholipid
metabolism [default]: symbol species_33; initial 0
- AKT2 [default]: symbol species_34; initial 0; Ensembl ENSG00000105221
- HILPDA [default]: symbol species_35; initial 0; Ensembl ENSG00000135245
- MAG [Lipid Droplet

 ]: symbol species_36; initial 0; CHEBI:17408. Monoglyceride
- PRKAB1 [default]: symbol species_37; initial 0; Ensembl ENSG00000111725
- BCKDHA [          Mitochondria]: symbol species_38; initial 0; Ensembl ENSG00000248098
- PRKAG1 [default]: symbol species_39; initial 0; Ensembl ENSG00000181929
- PNPLA2 [Lipid Droplet

 ]: symbol species_40; initial 0; Ensembl ENSG00000177666. ATGL
- PRKAR2A [default]: symbol species_41; initial 0; Ensembl ENSG00000114302
- PDHA1 [          Mitochondria]: symbol species_42; initial 0; Ensembl ENSG00000131828
- AMPK subunit β
AMPK subunit α
AMPK subunit γ [default]: symbol species_43; initial 0
- ACSBG1 [default]: symbol species_44; initial 0; Ensembl ENSG00000103740. P:S79
- PLIN1 [default]: symbol species_45; initial 0; Ensembl ENSG00000166819. PeriA
- PRKACA [default]: symbol species_46; initial 0; Ensembl ENSG00000072062
- PRKAA1 [default]: symbol species_47; initial 0; Ensembl ENSG00000132356
- BCAA [          Mitochondria]: symbol species_48; initial 0; CHEBI:22918. Branched-chain amino acid

Reactions
1. ide0e116ab: AKT [default] => ACLY [default]
2. id2267b665 (biochemical reaction): Acetate [default] => Acetyl-CoA(cyt) [default]
   catalyst: ACSS2 [default]
3. id4a0f50b2 (biochemical reaction): Palimitate-CoA [default] => Fatty acid
elongation [default]
4. id5bd58049: AMPK subunit β
AMPK subunit α
AMPK subunit γ [default] => ACACA [default]
5. id9e098cd3 (biochemical reaction): Palimitate-CoA [default] => Glycerolipid
metabolism [default]
6. id4b13ee45 (biochemical reaction): Acetyl-CoA(mit) [          Mitochondria] => Citrate [default]
7. id10342 (inhibition): PLIN1 [default] => LIPE [default]
   PMID 23399566
8. id740fc43e (biochemical reaction): Palimitate [default] => Palimitate-CoA [default]
   catalyst: ACSBG1 [default]
9. idb63674b4 (biochemical reaction): Palimitate-CoA [default] => Glycerophospholipid
metabolism [default]
10. id5d32d209 (catalysis): ABHD5 [default] => PNPLA2 [Lipid Droplet

 ]
11. idbd0623b5 (biochemical reaction): TAG [Lipid Droplet

 ] => DAG [Lipid Droplet

 ]
   catalyst: PNPLA2 [Lipid Droplet

 ]
12. id32d97b78 (biochemical reaction): Citrate [default] => Acetyl-CoA(cyt) [default]
   catalyst: ACLY [default]
13. id8d0bd92d (biochemical reaction): DAG [Lipid Droplet

 ] => MAG [Lipid Droplet

 ]
   catalyst: LIPE [default]
14. id709a5644 (biochemical reaction): MAG [Lipid Droplet

 ] => Free fatty acids [default]
15. idf88ceb22: PKA regulatory 
subunit type II
PKA catalytic 
subunit
PKA regulatory 
subunit type I [default] => LIPE [default]
16. id65120fd6: HILPDA [default] => PNPLA2 [Lipid Droplet

 ]
   PMID 29256392
17. id5c85ed6d (biochemical reaction): Glycerolipid
metabolism [default] => TAG [Lipid Droplet

 ]
18. id10cd1ea3 (biochemical reaction): Acetyl-CoA(cyt) [default] => Malonyl-CoA [default]
   catalyst: ACACA [default]
19. id511105d8: PKA regulatory 
subunit type II
PKA catalytic 
subunit
PKA regulatory 
subunit type I [default] => ABHD5 [default]
20. id7d6a9b3d (biochemical reaction): Pyruvate [          Mitochondria] => Acetyl-CoA(mit) [          Mitochondria]
   catalyst: PDHA1 [          Mitochondria]
21. idc43e46d0 (biochemical reaction): BCAA [          Mitochondria] => BCFA [default]
   catalyst: BCKDHA [          Mitochondria]
22. idc591a3fb: PKA regulatory 
subunit type II
PKA catalytic 
subunit
PKA regulatory 
subunit type I [default] => ACLY [default]
23. id3a173a02 (biochemical reaction): Malonyl-CoA [default] => Palimitate [default]
   catalyst: FASN [default]